Pathway figure: Melanoma: Molecular genetics, metastasis, targeted therapies, immunotherapies, and therapeutic resistance
Paper: Melanoma: Molecular genetics, metastasis, targeted therapies, immunotherapies, and therapeutic resistance. William Wagstaff, et al. Genes Dis. 2022 Nov;9(6):1608-1623. PMC9485270, F4

Caption: The components of the mitogen activated protein kinase (MAPK) pathway. The signaling cascade begins with the binding of a mitogen or growth signal on a cell surface receptor. This binding process allows RAS to exchange GTP for GDP, thus continuing the phosphorylation cascade in the cytoplasm until ERK translocates into the nucleus. The illustrations were inspired by BioRender.
